# Ganglioside GM2(NeuGc)(t18:0)

SwissLipids class SLM:000758552.
Synonyms: N-acetyl-beta-D-galactosaminyl-(1->4)-[alpha-N-glycoloylneuraminosyl-(2->3)]-beta-D-galactosyl-(1->4)-beta-D-glucosyl-(1<->1')-ceramide(t18:0)(1-)
Parent class: N-acetyl-beta-D-galactosaminyl-(1->4)-[alpha-N-glycoloylneuraminosyl-(2->3)]-beta-D-galactosyl-(1->4)-beta-D-glucosyl-(11')-ceramide(1-)
Formula: C50H87N3O28R
SMILES: [C@@]1(O[C@H]2[C@H]([C@H](O[C@H]([C@@H]2O)O[C@@H]3[C@H](O[C@@H](OC[C@@H]([C@@H]([C@@H](CCCCCCCCCCCCCC)O)O)NC(=O)*)[C@@H]([C@H]3O)O)CO)CO)O[C@H]4[C@@H]([C@H]([C@@H](O)[C@H](O4)CO)O)NC(C)=O)(O[C@H]([C@H](NC(=O)CO)[C@H](C1)O)[C@@H]([C@H](O)CO)O)C([O-])=O
ChEBI: CHEBI:142040
Lipid structures in the class: 85